Molecular features of the JAK-STAT signaling pathway
JAK/STAT signaling in regulation of innate lymphoid cells: the gods before the guardians. Helena Stabile, et al. Immunol Rev. 2018 Nov;286(1):148-159. PMC6178832, Figure 2

Schematic representation of the molecular events downstream cytokines activating the JAK/STAT pathway, involved in ILC development and functions. Specific molecular mechanisms of gene regulation and JAK inhibitors are also illustrated. Briefly, different cytokines bind specific combinations of receptors. Once engaged, cytokine receptors undergo oligomerization, initiating the signal transduction. JAKs bind the intra-cytoplasmic tail of the receptor, dimerize, and transactivate each other. STATs are recruited and associate to JAKs resulting in STAT phosphorylation and activation. Phosphorylated STATs migrate to the nucleus, modulating gene expression through several mechanisms. As illustrated, a STAT dimer can bind DNA without any modulation of gene expression (neutral or opportunistic binding). Transcription is regulated instead through binding of different DREs, including, promoters and enhancers. STAT5 can also act as a tetramer, regulating expression of specific genes. Moreover, STATs can regulate gene expression by recruiting chromatin modifiers and/or inducing tri-dimensional reorganization of the DNA, promoting the juxtaposition of the proper elements necessary for the downstream gene transcription. Finally, JAK inhibitors and their specificity for JAKs are shown.

Automatic matches of the figure's words to Homo sapiens gene names (unchecked): IL15RA, IL2RB, IL12RB1, IL12RB2, IL23R, IFNAR1, IFNAR2, JAK1, TYK2, STAT3, STAT6, STAT4, STAT1, STAT2, IRF9, TK2
